ERBB4 (v-erb-a erythroblastic leukemia viral oncogene homolog 4 (avian))
Signalling relations curated in SPIKE. Organism: Homo sapiens.

Member of: ER-4ICD (complex); RTKs (family); ERbBs (family)
Upstream: MIR19A inhibits (-) ERBB4. Luciferase activity assay [Tsai 2010, PMID 19885849]
Upstream: MIR302D inhibits (-) ERBB4. Luciferase activity assay [Tsai 2010, PMID 19885849]
Upstream: MIR372 inhibits (-) ERBB4. Luciferase activity assay [Tsai 2010, PMID 19885849]
Downstream: ERBB4 inhibits (-) CBFA2T3 by physical interaction [Linggi 2006, PMID 16815842]
Downstream: ERBB4 activates (+) the regulation of CXCL12 by ESR1 by transcription regulation, acting on ESR1 [Zhu 2006, PMID 16912174]
Downstream: ERBB4 activates (+) the regulation of PGR by ESR1 by transcription regulation, acting on ESR1 [Zhu 2006, PMID 16912174]
Downstream: ERBB4 activates (+) BAK1 by physical interaction [Naresh 2008, PMID 18676864]
Downstream: ERBB4 inhibits (-) the regulation of TCF12 by CBFA2T3-ZNF652 by transcription regulation, acting on ZNF652 [Linggi 2006, PMID 16815842]
Downstream: ERBB4 activates (+) the regulation of CSN2 by STAT5A by transcription regulation, acting on STAT5A [Williams 2004, PMID 15534001]
Downstream: ERBB4 inhibits (-) MDM2 by phosphorylation [Arasada 2005, PMID 15985438]
Interacts with: DLG3 (Y2H) [PMID 10725395, 17145710]; GRB2 [PMID 16729043]; GRB7 (IP) [PMID 9516479]; GRIN1 (Y2H) [PMID 16767099, 17145710]; DLG4 (Y2H) [PMID 10725395, 17145710]; PIK3R2 [PMID 16729043]; CRKL [PMID 16729043]; ANKS1A [PMID 16273093]; RASA1 [PMID 16273093]; ABL1 [PMID 16273093]; NCK2 [PMID 16729043]; PTPN11 [PMID 16729043]; ERBB3 (Y2H) [PMID 10572067, 17145710]; ABL2 [PMID 16273093]; EGFR (Y2H) [PMID 10572067, 12648464, 17145710]; ANKS1B [PMID 16273093]; DLG2 (Y2H) [PMID 17145710]; SYK [PMID 16273093]; ERBB2 (Y2H) [PMID 10572067, 17145710]; SHC1 [PMID 16273093]; STAT5B [PMID 16729043]; SNTB2 (Y2H) [PMID 10725395, 17145710]